MACROH2A1
Type: protein
Organism: Homo sapiens
Identifier: O75367
Protein name: Core histone macro-H2A.1

Curated causal relations that act on it:
1. SPOP (Speckle-type POZ protein) up-regulates the activity of MACROH2A1 by binding.
  Evidence (PMID 15897469; Homo sapiens, HEK-293 cell): Here, we describe an E3 ubiquitin ligase consisting of SPOP and CULLIN3 that is able to ubiquitinate the PcG protein BMI1 and the variant histone MACROH2A1. BMI1 and MACROH2A1 interact with and are ubiquitinated by the CULLIN3 and SPOP ligase complex.
2. Cullin 3-RBX1-Skp1 (complex: RBX1, SKP1, CUL3) up-regulates the activity of MACROH2A1 by monoubiquitination.
  Evidence (PMID 15897469; Homo sapiens, HEK-293 cell): BMI1 and MACROH2A1 interact with and are ubiquitinated by the CULLIN3 and SPOP ligase complex. t present, we cannot discriminate the main role in vivo of the polyubiquitinated or monoubiquitinated MACROH2A1, because both modifications can be detected (Fig. 2 d and e and ref. 34).Importantly, RNAi-mediated knock-down of CULLIN3 or SPOP results in loss of MACROH2A1 from the inactivated X chromosome (Xi), leading to reactivation of the Xi in the presence of inhibitors of DNA methylation and histone deacetylation. No significant changes in protein stability were observed, suggesting that ubiquitination serves regulatory functions other than protein degradation of BMI1 and MACROH2A1
3. BRCA1 (Breast cancer type 1 susceptibility protein) up-regulates the activity of MACROH2A1 by ubiquitination at Lys123 (KKRGSKGkLEAIITP).
  Evidence (PMID 28564596; Homo sapiens): BRCA1 Ubiquitinates K123 of mH2A1 in a Ligase-Activity-Dependent Manner.
4. TRIM59 (Tripartite motif-containing protein 59) destabilizes MACROH2A1 by polyubiquitination.
  Evidence (PMID 31488827): Nuclear TRIM59 induces ubiquitination and degradation of the tumor suppressive histone variant macroH2A1, leading to enhanced STAT3 signaling activation and tumorigenicity.
5. TRIM59 (Tripartite motif-containing protein 59) down-regulates MACROH2A1 by ubiquitination.
  Evidence (PMID 31488827; Homo sapiens): Nuclear TRIM59 promotes mH2A1 ubiquitination and degradation. TRIM59-mediated mH2A1 degradation enhances STAT3 signaling.